Regulation of embryonic development enabled by her3 Drer
Organism: Danio rerio
Type: Gene Ontology causal activity model

Activities:
1. activity of hes3 [mutant phenotype: PMID 36696714]
   is causally upstream of or within regulation of embryonic development [mutant phenotype: PMID 36696714]
Other statements:
- hes3
- molecular_function
- regulation of embryonic development

Gene products: hes3